Characterization of the Arabidopsis clb6 Mutant Illustrates the Importance of Posttranscriptional Regulation of the Methyl-d-Erythritol 4-Phosphate Pathway
Characterization of the Arabidopsis clb6 Mutant Illustrates the Importance of Posttranscriptional Regulation of the Methyl-d-Erythritol 4-Phosphate Pathway. Arturo Guevara-García, et al. Plant Cell. 2005 Feb;17(2):628-643. PMC548831, F1

Diagram of the MEP Biosynthetic Pathway.The abbreviations of the enzymes catalyzing each step in the pathway are shown on the left side of the figure as follows: 1-deoxy-d-xylulose 5-phospate synthase (DXS); 2C-methyl-d-erythritol 4-phosphate synthase (DXR); 4-diphosphocytidyl-2C-methyl-d-erythritol 4-phosphate synthase (CMS); 4-diphosphocytidyl-2C-methyl-d-erythritol kinase (CMK); 2C-methyl-d-erytrithol 2,4-diphosphate synthase (MCS); 2C-methyl-d-erytrithol 2,4-cyclodiphosphate reductase (HDS); 1-hydroxy-2-methyl-butenyl 4-diphosphate reductase (HDR); isopentenyl diphosphate isomerase (IDI). The names of their corresponding genes are indicated on the right side of the diagram.

Candidate Homo sapiens genes, from OCR of the figure and alias matching: CXCL9, CD2AP, SCARB1, GATA3
